MNXR173775: pratensein,NADPH:oxygen oxidoreductase (methylenedioxy-bridge-forming)

Reaction: 2 H(+) + pratensein + O2 + NADPH = NADP(+) + 5'-hydroxy-pseudobaptigenin + 2 H2O
Mass and charge balanced.
Compounds:
- H(+) (MNXM1; mnx:PROTON), H, charge 1, SMILES [H+]
- pratensein (MNXM3703; chebi:61323), C16H11O6, charge -1, SMILES COC1=C(O)C=C(C2=COC3=C(C2=O)C(O)=CC([O-])=C3)C=C1
- O2 (MNXM735438; chebi:15379), O2, charge 0, SMILES O=O
- NADPH (MNXM738702; chebi:57783), C21H26N7O17P3, charge -4, SMILES NC(=O)C1=CN([C@@H]2O[C@H](COP(=O)([O-])OP(=O)([O-])OC[C@H]3O[C@@H](N4C=NC5=C4N=CN=C5N)[C@H](OP(=O)([O-])[O-])[C@@H]3O)[C@@H](O)[C@H]2O)C=CC1
- NADP(+) (MNXM5; chebi:58349), C21H25N7O17P3, charge -3, SMILES NC(=O)C1=CC=C[N+]([C@@H]2O[C@H](COP(=O)([O-])OP(=O)([O-])OC[C@H]3O[C@@H](N4C=NC5=C4N=CN=C5N)[C@H](OP(=O)([O-])[O-])[C@@H]3O)[C@@H](O)[C@H]2O)=C1
- 5'-hydroxy-pseudobaptigenin (MNXM735110; metacycM:CPD-12508), C16H10O6, charge 0, SMILES O=C1C(C2=CC3=C(OCO3)C(O)=C2)=COC2=C1C=CC(O)=C2
- H2O (WATER; mnx:WATER), H2O, charge 0, SMILES [H]O[H]
EC numbers: 1.14.21.8 (Transferred entry: 1.14.19.63)

The same reaction in each source database:
- ModelSEED rxn16444 (pratensein,NADPH:oxygen oxidoreductase (methylenedioxy-bridge-forming); R09602): NADPH + O2 + H+ + Pratensein = 2 H2O + NADP + 5-Hydroxypseudobaptigenin
